L-arginine degradation via ADI pathway in Streptococcus pneumoniae serotype 19F (strain G54)

Class: Amino-acid degradation

Sub-pathway: carbamoyl phosphate from L-arginine
Step 1 of 2: Arginine deiminase, gene arcA (SPG_2088), UniProt B5E3F7, EC 3.5.3.6
  L-arginine + H2O = L-citrulline + NH4(+) [RHEA:19597]
  Location: Cytoplasm
  Evidence for the pathway: by sequence model
Step 2 of 2: Ornithine carbamoyltransferase, gene arcB (SPG_2089), UniProt B5E3F8, EC 2.1.3.3
  carbamoyl phosphate + L-ornithine = L-citrulline + phosphate + H(+) [RHEA:19513]
  Location: Cytoplasm
  Function: Reversibly catalyzes the transfer of the carbamoyl group from carbamoyl phosphate (CP) to the N(epsilon) atom of ornithine (ORN) to produce L-citrulline.
  Evidence for the pathway: by sequence model
